KN 92
Homo sapiens, Comparative Toxicogenomics Database, MeSH C425780

Effects on cell and tissue processes:
- KN 92 inhibits the reaction [[[Ionomycin co-treated with Calcium co-treated with CAMK2D protein] results in increased activity of TRPM4 protein] which affects channel activity], in HEK293 Cells (PMID 33392831)
